Transport, fatty acids in Plasmodium vivax Sal-1
Subsystem of iAM_Pv461, a genome-scale metabolic model of Plasmodium vivax Sal-1. It holds 1 reaction.
The model file names no subsystems; reactions are grouped by the subsystem or pathway that their identifiers have in BiGG, VMH, KEGG or MetaCyc, so a group may be only a fragment of its pathway.

1. Fatty acid transport,C14:0 (Plastid to cytosol)
   Tetradecanoate (n-C14:0) [chloroplast] <=> Tetradecanoate (n-C14:0) [cytosol]